MEX3C (mex-3 RNA binding family member C)
Homo sapiens, UbiBrowser, known E3 ligase substrates

E3 family: RING

Substrates (1):
- RIGI (RNA sensor RIG-I): Recent evidence has suggested that human MEX-3C has a strong bondage with carcinogenesis and the MEX-3C-mediated ubiquitination of RIG-I is essential for the antiviral innate immune response; PMID 30095198
